A drug

Properties
- Formula: C20H28O5S
- Exact mass: 380.1657
- Mol weight: 380.50

Efficacy
- Anti-ulcerative

Class
- Gastrointestinal agent
- DG01975  Agents for peptic ulcer
- DG02008  Gastric mucosal protectant

Name of this drug: Ecabet (INN)
KEGG drug D07885

Classification
- Drug groups > Gastrointestinal agent > DG01975  Agents for peptic ulcer > DG02008  Gastric mucosal protectant > DG01869  Ecabet

Comment
- Treatment of gastric ulcera
- Chemical structure group: DG01869

Cross-references
- CAS: 33159-27-2
- PubChem: 96024581
- LigandBox: D07885
- J-GLOBAL: J550.676J
